Reaction: 2-deoxy-alpha-D-ribose 1-phosphate (MNXM1108138) + thymine (MNXM1369302) = dTMP (MNXM257) + H2O (WATER)
Mass and charge balanced.
Compounds:
- 2-deoxy-alpha-D-ribose 1-phosphate (MNXM1108138; chebi:57259), C5H9O7P, charge -2, SMILES O=P([O-])([O-])O[C@@H]1C[C@H](O)[C@@H](CO)O1
- thymine (MNXM1369302; chebi:17821), C5H6N2O2, charge 0, SMILES CC1=CNC(=O)NC1=O
- dTMP (MNXM257; chebi:63528), C10H13N2O8P, charge -2, SMILES CC1=CN([C@H]2C[C@H](O)[C@@H](COP(=O)([O-])[O-])O2)C(=O)NC1=O
- H2O (WATER; mnx:WATER), H2O, charge 0, SMILES [H]O[H]

The same reaction in each source database:
- KEGG: dTMP + H2O <=> Thymine + 2-Deoxy-D-ribose 1-phosphate

Names: thymidine 5'-monophosphate phosphodeoxyribohydrolase; pyrimidine-5'-nucleotide nucleosidase
EC numbers: 3.2.2.10 (pyrimidine-5'-nucleotide nucleosidase)
Source identifiers: KEGG R12956
MetaNetX MNXR199094
